# Potassium voltage-gated channel subfamily C member 4 (gene KCNC4, UniProt Q03721, HMDBP10850, locus 1p21); also called KSHIIIC, Voltage-gated potassium channel subunit Kv3.4

Organism: Homo sapiens
Location: Membrane; Multi-pass membrane protein
General function: Involved in protein binding
Specific function: This protein mediates the voltage-dependent potassium ion permeability of excitable membranes. Assuming opened or closed conformations in response to the voltage difference across the membrane, the protein forms a potassium-selective channel through which potassium ions may pass in accordance with their electrochemical gradient
Domains: Ion_trans (PF00520), K_tetra (PF02214), Potassium_chann (PF11404)

## Associated metabolites
Potassium

## Gene Ontology
Component: cell part; voltage-gated potassium channel complex; potassium channel complex; cation channel complex; ion channel complex; integral to membrane; intrinsic to membrane; macromolecular complex; protein complex; membrane; membrane part
Function: binding; protein binding; transporter activity; voltage-gated potassium channel activity; potassium channel activity; cation channel activity; ion channel activity; ion transmembrane transporter activity; substrate-specific transmembrane transporter activity; transmembrane transporter activity
Process: monovalent inorganic cation transport; potassium ion transport; establishment of localization; transmembrane transport; cation transport; ion transport; transport

## References
PMID 15489334, PMID 16710414, PMID 9000078, PMID 1381835, PMID 7993631, PMID 9649584, PMID 10048926